glycolate oxidase

Organism: Escherichia coli K-12

Reactions catalysed
Glycolic acid + an oxidized electron-transfer flavoprotein  => Reduced acceptor + Glyoxylic acid
2 Glycolic acid + 2 an oxidized electron-transfer flavoprotein  => 2 Reduced acceptor + 2 Glyoxylic acid

Subunits
Glycolate oxidase subunit glcD (glcD, UniProt P0AEP9). Involved in catalytic activity. Specific function unknown.
Glycolate oxidase subunit glcE (glcE, UniProt P52073). Involved in catalytic activity. Specific function unknown.
Glycolate oxidase iron-sulfur subunit (glcF, UniProt P52074). Involved in iron-sulfur cluster binding. Specific function unknown.